archaetidylserine and archaetidylethanolamine biosynthesis

Source: MetaCyc pathway diagram

Identifier: PWY-6141

Processes:
1. NAD(P)H + DHAP + H+ => sn-glycerol 1-phosphate + NAD(P)+
2. sn-glycerol 1-phosphate + GGPP => GGGP + diphosphate
   catalysed by: phosphoglycerol geranylgeranyltransferase (needs or is activated by Mg2+, Mn2+, Zn2+)
3. GGGP + GGPP => 2,3-bis-O-(geranylgeranyl)-sn-glycerol 1-phosphate + diphosphate
   catalysed by: digeranylgeranylglyceryl phosphate synthase [plasma membrane] (needs or is activated by Mg2+ [plasma membrane])
4. H+ + a reduced ferredoxin [iron-sulfur] cluster + 2,3-bis-O-(geranylgeranyl)-sn-glycerol 1-phosphate => an oxidized ferredoxin [iron-sulfur] cluster + 2,3-bis-O-phytanyl-sn-glycerol 1-phosphate
   catalysed by: 2,3-bis-O-geranylgeranyl-sn-glycero-phospholipid reductase
5. 8 NAD(P)H + 2,3-bis-O-(geranylgeranyl)-sn-glycerol 1-phosphate + 8 H+ => 8 NAD(P)+ + 2,3-bis-O-phytanyl-sn-glycerol 1-phosphate
6. H+ + 2,3-bis-O-phytanyl-sn-glycerol 1-phosphate + CTP => saturated CDP-archaeol + diphosphate
7. saturated CDP-archaeol + ser => CMP + saturated archaetidylserine + H+
   catalysed by: archaetidylserine synthase (needs or is activated by Mn2+)
8. H+ + saturated archaetidylserine => CO2 + saturated archaetidylethanolamine
   catalysed by: Psd
9. H+ + 2,3-bis-O-(geranylgeranyl)-sn-glycerol 1-phosphate + CTP => diphosphate + unsaturated CDP-archaeol
   catalysed by: CarS [plasma membrane] (needs or is activated by K+ [plasma membrane], Mg2+ [plasma membrane]); CarS
10. unsaturated CDP-archaeol + ser => H+ + unsaturated archaetidylserine + CMP
   catalysed by: archaetidylserine synthase (needs or is activated by Mn2+)
11. unsaturated archaetidylserine + H+ => CO2 + unsaturated archaetidylethanolamine
   catalysed by: Psd
